C1qtnf7 (MGI:MGI:1925911)
Organism: Mus musculus
Type: Gene Ontology causal activity model

Annotated activities:
- C1qtnf7 has identical protein binding; input C1qtnf7 [PMID 15231994]
- C1qtnf7 has protein binding; input C1qtnf2 [PMID 18783346]
Other statements:
- C1qtnf7 (located in extracellular region) [PMID 15231994]